IGLV7-43: innate immunity interactions
Curated in InnateDB. Organism: Homo sapiens.

Complex of 103 interactors (physical association). anti bait coimmunoprecipitation, peripheral blood, PMID 22278372